# hsa-miR-596

Organism: Homo sapiens
Source: miRTarBase
Content: experimentally tested microRNA to target interactions; genes are those of the organism named

Repressed targets with strong evidence (2):
- LGALS3BP (galectin 3 binding protein): Luciferase reporter assay, Western blot (site ccccaggacgcccucacugcaggcuc, ccccaggacgccctcactggtccgac); PMID 23233740
- YAP1 (Yes1 associated transcriptional regulator): Western blotting, qRT-PCR, Immunofluorescence, ELISA (site CAGUUGCAGUUUUCAGGCUAA); PMID 35961957

Weak evidence from HITS-CLIP, PMID 19536157 (6):
- WWC2 (WW and C2 domain containing 2)
- NUP85 (nucleoporin 85)
- CFAP77 (cilia and flagella associated protein 77)
- CD209 (CD209 molecule)
- STON2 (stonin 2)
- SLC9A8 (solute carrier family 9 member A8)

Weak evidence from HITS-CLIP, PMID 23313552 (5):
C1orf216, PAK1IP1, ATP13A4, ZNF574, TXNDC16

Weak evidence from HITS-CLIP, PMID 23706177 (1):
- TRIM68 (tripartite motif containing 68)

Weak evidence from HITS-CLIP, PMID 23824327 (10):
TRAPPC2, RAB19, SELENON, DPY19L4, SENP8, ACACB, BRCC3, TAF13, CNBP, CLMP

Weak evidence from PAR-CLIP, PMID 20371350 (3):
- SOX4 (SRY-box transcription factor 4)
- RPS26 (ribosomal protein S26)
- IFRD2 (interferon related developmental regulator 2)

Weak evidence from PAR-CLIP, PMID 21572407 (1):
- TMEM63A (transmembrane protein 63A)

Weak evidence from PAR-CLIP, PMID 22012620 (2):
- BLCAP (BLCAP apoptosis inducing factor)
- CALN1 (calneuron 1)

Weak evidence from PAR-CLIP, PMID 22100165 (2):
CANX, LINC02872

Weak evidence from PAR-CLIP, PMID 22291592 (2):
- ARL6IP6 (ARF like GTPase 6 interacting protein 6)
- VTI1B (vesicle transport through interaction with t-SNAREs 1B)

Weak evidence from PAR-CLIP, PMID 23446348 (5):
- INKA2 (inka box actin regulator 2)
- LTAP1 (lipid transport auxiliary protein 1)
- MCL1 (MCL1 apoptosis regulator, BCL2 family member)
- MIOX (myo-inositol oxygenase)
- USF3 (upstream transcription factor family member 3)

Weak evidence from PAR-CLIP, PMID 23592263 (5):
DDX3X, F2RL3, FBXL5, FN3KRP, RXRA

Weak evidence from PAR-CLIP, PMID 24398324 (1):
BTG2

Weak evidence from PAR-CLIP, PMID 26701625 (5):
CFL1 MALL POLL SFN ZSCAN25

Weak evidence from PAR-CLIP, PMID 27292025 (2):
REEP4 RERE
